# Nfs1p/Isd11p complex
Organism: Saccharomyces cerevisiae S288C
Source: CYC2008 curated catalogue

Subunits:
- ISD11
- NFS1

Method: Affinity Capture-Western,Co-purification,Affinity Capture-MS
References: PMID 16341090